# Xp11.3
Organism: Homo sapiens
Source: CancerGeneCensus, chr band

Members (3):
1. ARAF, KDM6A, RBM10